Automatic matches of the figure's words to Mus musculus gene names (unchecked): H20, Keap1, 106821731

Caption: The cellular defense effects of flavonoids, which function as direct free radical scavengers and as stimulants of the Nrf2/ARE pathway. ROS: reactive oxygen species; Keap1: Kelch-like ECH-associated protein 1; Nrf2: nuclear erythroid factor 2-related factor 2. The red arrows indicate phenomena due to oxidative stress; the green arrows indicate protective actions enhanced by flavonoids
Paper: Skin Photoaging and the Biological Mechanism of the Protective Effects of Hesperidin and Derived Molecules. Paolo Bellavite, et al. Antioxidants (Basel). 2025 Jul;14(7). PMC12291662, F9
Pathway figure: Cellular defense effects of flavonoids, which function as direct free radical scavengers and as stimulants of the Nrf2/ARE pathway
